liquiritigenin
Danio rerio, Comparative Toxicogenomics Database, MeSH C083152

Liquiritigenin results in increased activity of protein:
- esr1 (PMID 25106122)
